Reaction: Phosphate + Hexadecanoyl-[acp] <-> Holo-[acyl-carrier protein] + Palmitoylphosphate (SABIO-RK)

Streptococcus pneumoniae: Phosphate acyltransferase (EC 2.3.1.274), plsX (Q8DRN3). Source: Acyl-phosphates initiate membrane phospholipid synthesis in Gram-positive pathogens (PMID 16949372).
  Hexadecanoyl-[acp] + Phosphate => Palmitoylphosphate + Holo-[acyl-carrier protein]; activated by Mg2+; recombinant; pH 7.4, 37 °C; concentration(Phosphate) 0 to 0.0002 M, Km(Phosphate) 0.00014 M, concentration(Hexadecanoyl-[acp]) 0 to 0.0003 M, Km(Hexadecanoyl-[acp]) 0.0003 M